Relations of Homo sapiens BCHE in HumanCyc, through Pathway Commons
These relations were computed from reaction records, so a cited paper may support only one of the underlying steps.

BCHE catalyses a step that follows the step catalysed by CHAT.
BCHE catalyses a step that precedes the step catalysed by ACSS1; ACSS2 [PMID 10843999]; ACSS3; CHAT; CHDH [PMID 23906661]; CHKA [PMID 17007874]; CHKB.
BCHE controls consumption of acetylcholine [PMID 1748670, 11053835, 16020944, 18457821]; acylcholine.
BCHE controls production of acetate [PMID 1748670, 6777177, 6838677, 11053835, 18457821]; carboxylic acid anion; choline [PMID 1748670, 11053835, 18457821].